Curated model of A. baumannii ATCC 19606 (BioModels MODEL2406250005): Reactions with no subsystem (part 6 of 9)
Organism: Acinetobacter baumannii ATCC 19606 = CIP 70.34 = JCM 6841
1203 reactions and 804 genes.

- 0.5 O2 + Phosphate + 2 H+ + 2-Oxobutyrate <=> H2O + CO2 + Propionyl phosphate in the cytosol_0. rxn00734, encoded by gapfill2.
- H2O + Oxaloacetate + Propionyl-CoA => CoA + H+ + 2-Methylcitrate in the cytosol_0. 2-Methylcitrate oxaloacetate-lyase (EC 2.3.3.5, 4.1.3.31), encoded by HMPREF0010_03263.
- 2-Methylcitrate <=> H2O + cis-2-Methylaconitate in the cytosol_0. 2-Hydroxybutane-1,2,3-tricarboxylate hydro-lyase (EC 4.2.1.79), encoded by HMPREF0010_03262.
- Methylisocitrate <=> H2O + cis-2-Methylaconitate in the cytosol_0. (2S,3R)-3-Hydroxybutane-1,2,3-tricarboxylate hydro-lyase (EC 4.2.1.99), encoded by HMPREF0010_00212.
- 2 NADPH + 3 H+ + Propionyl-CoA + Malonyl-acyl-carrierprotein- => H2O + 2 NADP + CoA + CO2 + Fatty Acid (n-C5:0 ACP) in the cytosol_0. malonyl CoA-acyl carrier protein transacylase, no gene assigned.
- 12 NADP + 6 Malonyl-acyl-carrierprotein- + Fatty Acid (n-C5:0 ACP) => 12 NADPH + 6 CO2 + 6 ACP + pentadecanoyl-ACP (n-C15:0ACP) in the cytosol_0. b-ketoacyl synthetase (C15:0), encoded by (HMPREF0010_00288 or HMPREF0010_00472 or HMPREF0010_00968 or HMPREF0010_01320) and HMPREF0010_01715 and HMPREF0010_01357 and HMPREF0010_03645 and HMPREF0010_00356.
- 13 NADP + 7 Malonyl-acyl-carrierprotein- + Fatty Acid (n-C5:0 ACP) => 13 NADPH + 7 CO2 + 7 ACP + heptadecenoyl ACP (C17:1ACP) in the cytosol_0. b-ketoacyl synthetase (C17:1), encoded by (HMPREF0010_00288 or HMPREF0010_00472 or HMPREF0010_00968 or HMPREF0010_01320) and HMPREF0010_01715 and HMPREF0010_01357 and HMPREF0010_03645 and HMPREF0010_00356.
- 14 NADP + 7 Malonyl-acyl-carrierprotein- + Fatty Acid (n-C5:0 ACP) => 14 NADPH + 7 CO2 + 7 ACP + heptadecanoyl-ACP (n-C17:0ACP) in the cytosol_0. b-ketoacyl synthetase (C17:0), encoded by (HMPREF0010_00288 or HMPREF0010_00472 or HMPREF0010_00968 or HMPREF0010_01320) and HMPREF0010_01715 and HMPREF0010_01357 and HMPREF0010_03645 and HMPREF0010_00356.
- PPi + Propionyladenylate <=> ATP + H+ + Propionate in the cytosol_0. Propanoate:CoA ligase (AMP-forming) (EC 6.2.1.1, 6.2.1.17), encoded by HMPREF0010_03525 or HMPREF0010_00194.
- FAD + L-Malate <=> Oxaloacetate + FADH2 in the cytosol_0. (S)-Malate:(acceptor) oxidoreductase (EC 1.1.5.4), encoded by HMPREF0010_01459.
- H2O + ala-L-asp-L <=> L-Alanine + L-Aspartate in the cytosol_0. aminopeptidase (EC 3.4.13.18), encoded by HMPREF0010_00057 or HMPREF0010_02326 or HMPREF0010_00248 or HMPREF0010_02353 or HMPREF0010_00388 or HMPREF0010_01998.
- H2O + Ala-His <=> L-Alanine + L-Histidine in the cytosol_0. aminopeptidase (EC 3.4.13.18), encoded by HMPREF0010_00057 or HMPREF0010_02326 or HMPREF0010_00248 or HMPREF0010_02353 or HMPREF0010_00388 or HMPREF0010_01998.
- H2O + Ala-Gln <=> L-Alanine + L-Glutamine in the cytosol_0. aminopeptidase (EC 3.4.13.18), encoded by HMPREF0010_00057 or HMPREF0010_02326 or HMPREF0010_00248 or HMPREF0010_02353 or HMPREF0010_00388 or HMPREF0010_01998.
- L-Alanine + H+ + Pimeloyl-CoA => CoA + CO2 + 8-Amino-7-oxononanoate in the cytosol_0. 6-Carboxyhexanoyl-CoA:L-alanine C-carboxyhexanoyltransferase (EC 2.3.1.47), encoded by HMPREF0010_01309.
- H2O + L-Glutamine => NH3 + L-Glutamate in the cytosol_0. L-Glutamine amidohydrolase (EC 3.5.1.2, 3.5.1.38, 6.3.5.4), encoded by HMPREF0010_01496.
- L-Glutamine + Chorismate => Pyruvate + L-Glutamate + H+ + Anthranilate in the cytosol_0. Chorismate pyruvate-lyase (amino-accepting) (EC 4.1.3.27), encoded by HMPREF0010_02327 and HMPREF0010_01955.
- H2O + 2 ATP + L-Glutamine + H2CO3 => 2 ADP + Phosphate + L-Glutamate + H+ + Carbamoylphosphate in the cytosol_0. Carbon-dioxide:L-glutamine amido-ligase (ADP-forming, (EC 6.3.5.5), encoded by HMPREF0010_02048 and HMPREF0010_02047.
- H2O + ATP + L-Glutamine + UTP => ADP + Phosphate + L-Glutamate + CTP + 2 H+ in the cytosol_0. UTP:ammonia ligase(ADP-forming) (EC 6.3.4.2), encoded by HMPREF0010_00433.
- ATP + CDP <=> ADP + CTP in the cytosol_0. ATP:nucleoside-diphosphate phosphatransferase (EC 2.7.4.6), encoded by HMPREF0010_01731.
- ATP + NH3 + UTP <=> ADP + Phosphate + CTP + 2 H+ in the cytosol_0. UTP:ammonia ligase(ADP-forming) (EC 6.3.4.2), encoded by HMPREF0010_00433.
- CTP + 2-C-methyl-D-erythritol4-phosphate <=> PPi + 4--cytidine5-diphospho-2-C-methyl-D-erythritol in the cytosol_0. CTP: 2-C-Methyl-D-erythritol 4-phosphate cytidylyltransferase (EC 2.7.7.60), encoded by HMPREF0010_00438.
- ATP + 4--cytidine5-diphospho-2-C-methyl-D-erythritol <=> ADP + 2-phospho-4--cytidine5-diphospho-2-C-methyl-D-erythritol in the cytosol_0. ATP: 4-(Cytidine 5'-diphospho)-2-C-methyl-D-erythritol (EC 2.7.1.148), encoded by HMPREF0010_03466.
- 2-phospho-4--cytidine5-diphospho-2-C-methyl-D-erythritol <=> CMP + 2-C-methyl-D-erythritol2-4-cyclodiphosphate in the cytosol_0. 2-Phospho-4-(cytidine 5'-diphospho)-2-C-methyl-D-erythritol (EC 4.6.1.12), encoded by HMPREF0010_00340.
- NADH + H+ + 2-C-methyl-D-erythritol2-4-cyclodiphosphate => H2O + NAD + 1-Hydroxy-2-methyl-2-butenyl 4-diphosphate in the cytosol_0. MECDPDH, encoded by HMPREF0010_01727.
- NADPH + H+ + 1-Hydroxy-2-methyl-2-butenyl 4-diphosphate => H2O + NADP + Isopentenyldiphosphate in the cytosol_0. isopentenyl-diphosphate:NAD(P)+ oxidoreductase (EC 1.17.1.2), encoded by HMPREF0010_02537.
- 7 Isopentenyldiphosphate + trans,trans,cis-Geranylgeranyl diphosphate => 7 PPi + Bactoprenyl diphosphate in the cytosol_0. di-trans,poly-cis-Decaprenyl-diphosphate:isopentenyl-diphosphate (EC 2.5.1.31), encoded by HMPREF0010_00349.
- Isopentenyldiphosphate + Geranyldiphosphate => PPi + Farnesyldiphosphate in the cytosol_0. Geranyl-diphosphate:isopentenyl-diphosphate geranyltrans-transferase (EC 2.5.1.10), encoded by Unknown82 and Unknown83 and Unknown84 and HMPREF0010_02858.
- Isopentenyldiphosphate + Farnesyldiphosphate => PPi + trans,trans,cis-Geranylgeranyl diphosphate in the cytosol_0. Farnesyl diphosphate:Isopentenyl diphosphate farnesyl transferase (EC 2.5.1.-), encoded by HMPREF0010_00349.
- 5 Isopentenyldiphosphate + Farnesyldiphosphate => 5 PPi + Farnesylfarnesylgeraniol in the cytosol_0. Octaprenyl pyrophosphate synthase (EC 2.5.1.90), encoded by HMPREF0010_02885.
- 4-Hydroxybenzoate + Farnesylfarnesylgeraniol => PPi + 3-Octaprenyl-4-hydroxybenzoate in the cytosol_0. Hydroxybenzoate octaprenyltransferase (EC 2.5.1.-, 2.5.1.39), encoded by HMPREF0010_02332.
- Isopentenyldiphosphate + DMAPP => PPi + Geranyldiphosphate in the cytosol_0. Dimethylallyl-diphosphate:isopentenyl-diphosphate (EC 2.5.1.1), encoded by Unknown120 and Unknown121 and Unknown122 and HMPREF0010_02858.
- NADPH + H+ + 1-Hydroxy-2-methyl-2-butenyl 4-diphosphate => H2O + NADP + DMAPP in the cytosol_0. dimethyallyl diphosphate:NADP+ oxidoreductase (EC 1.17.1.2), encoded by HMPREF0010_02537.
- NADH + H+ + 1-Hydroxy-2-methyl-2-butenyl 4-diphosphate => H2O + NAD + Isopentenyldiphosphate in the cytosol_0. 1-hydroxy-2-methyl-2-(E)-butenyl 4-diphosphate reductase (ipdp) (EC 1.17.1.2), encoded by HMPREF0010_02537.
- NADH + H+ + 1-Hydroxy-2-methyl-2-butenyl 4-diphosphate => H2O + NAD + DMAPP in the cytosol_0. 1-hydroxy-2-methyl-2-(E)-butenyl 4-diphosphate reductase (dmpp) (EC 1.17.1.2), encoded by HMPREF0010_02537.
- H2O + CTP + H+ => NH3 + UTP in the cytosol_0. CTP aminohydrolase (EC 3.5.4.13), encoded by HMPREF0010_01287.
- ATP + UDP <=> ADP + UTP in the cytosol_0. ATP:nucleoside-diphosphate phosphatransferase (EC 2.7.4.6), encoded by HMPREF0010_01731.
- UTP + Glucose-1-phosphate <=> PPi + UDP-glucose in the cytosol_0. UTP:alpha-D-glucose-1-phosphate uridylyltransferase (EC 2.7.7.9), encoded by HMPREF0010_03275.
- 24 UDP-glucose + Isopentadecanoyllipoteichoic acid (n=24), linked, unsubstituted <=> 24 UDP + Isopentadecanoyllipoteichoic acid (n=24), linked, glucose substituted in the cytosol_0. isopentadecanoyl-lipoteichoic acid synthesis (n=24), linked, glucose substituted (EC 2.4.1.52), encoded by HMPREF0010_02722.
- 45 UDP-glucose + Prenol-45n teichoic acid <=> 45 UDP + Prenol-45n teichoic acid-glucose substituted in the cytosol_0. Poly(glycerol-phosphate) alpha-glucosyltransferase (EC 2.4.1.52), encoded by HMPREF0010_02722.
- UDP-glucose + D-glucose-6-phosphate <=> UDP + Trehalose 6-phosphate in the cytosol_0. UDPglucose:D-glucose-6-phosphate 1-alpha-D-glucosyltransferase (EC 2.4.1.15), encoded by HMPREF0010_01305.
- H2O + Trehalose 6-phosphate => Phosphate + H+ + TRHL in the cytosol_0. Trehalose-6-phosphate phosphohydrolase (EC 3.1.3.12), encoded by HMPREF0010_01306.
- 24 UDP-glucose + Anteisoheptadecanoyllipoteichoic acid (n=24), linked, unsubstituted <=> 24 UDP + Anteisoheptadecanoyllipoteichoic acid (n=24), linked, glucose substituted in the cytosol_0. anteisoheptadecanoyl-lipoteichoic acid synthesis (n=24), linked, glucose substituted (EC 2.4.1.52), encoded by HMPREF0010_02722.
- 24 UDP-glucose + Anteisopentadecanoyllipoteichoic acid (n=24), linked, unsubstituted <=> 24 UDP + Anteisopentadecanoyllipoteichoic acid (n=24), linked, glucose substituted in the cytosol_0. anteisopentadecanoyl-lipoteichoic acid synthesis (n=24), linked, glucose substituted (EC 2.4.1.52), encoded by HMPREF0010_02722.
- 24 UDP-glucose + Palmitoyllipoteichoic acid (n=24), linked, unsubstituted <=> 24 UDP + Palmitoyllipoteichoic acid (n=24), linked, glucose substituted in the cytosol_0. palmitoyl-lipoteichoic acid synthesis (n=24), linked, glucose substituted (EC 2.4.1.52), encoded by HMPREF0010_02722.
- 24 UDP-glucose + Isohexadecanoyllipoteichoic acid (n=24), linked, unsubstituted <=> 24 UDP + Isohexadecanoyllipoteichoic acid (n=24), linked, glucose substituted in the cytosol_0. isohexadecanoyl-lipoteichoic acid synthesis (n=24), linked, glucose substituted (EC 2.4.1.52), encoded by HMPREF0010_02722.
- 24 UDP-glucose + Isotetradecanoyllipoteichoic acid (n=24), linked, unsubstituted <=> 24 UDP + Isotetradecanoyllipoteichoic acid (n=24), linked, glucose substituted in the cytosol_0. isotetradecanoyl-lipoteichoic acid synthesis (n=24), linked, glucose substituted (EC 2.4.1.52), encoded by HMPREF0010_02722.
- 24 UDP-glucose + Myristoyllipoteichoic acid (n=24), linked, unsubstituted <=> 24 UDP + Myristoyllipoteichoic acid (n=24), linked, glucose substituted in the cytosol_0. myristoyl-lipoteichoic acid synthesis (n=24), linked, glucose substituted (EC 2.4.1.52), encoded by HMPREF0010_02722.
- 24 UDP-glucose + Stearoyllipoteichoic acid (n=24), linked, unsubstituted <=> 24 UDP + Stearoyllipoteichoic acid (n=24), linked, glucose substituted in the cytosol_0. stearoyl-lipoteichoic acid synthesis (n=24), linked, glucose substituted (EC 2.4.1.52), encoded by HMPREF0010_02722.
- UDP-glucose <=> UDP-galactose in the cytosol_0. UDPglucose 4-epimerase (EC 5.1.3.2), encoded by HMPREF0010_00333 or HMPREF0010_03272.
- 24 UDP-glucose + Isoheptadecanoyllipoteichoic acid (n=24), linked, unsubstituted <=> 24 UDP + Isoheptadecanoyllipoteichoic acid (n=24), linked, glucose substituted in the cytosol_0. isoheptadecanoyl-lipoteichoic acid synthesis (n=24), linked, glucose substituted (EC 2.4.1.52), encoded by HMPREF0010_02722.
- UDP-glucose + inner core oligosaccharide lipid A (E coli) => UDP + glucosyl-inner core oligosaccharide lipid A in the cytosol_0. glucosyltransferase I (LPS core synthesis), encoded by HMPREF0010_01808.
- H2O + 2 NAD + UDP-glucose => 2 NADH + 3 H+ + UDPglucuronate in the cytosol_0. UDPglucose 6-dehydrogenase (EC 1.1.1.22), encoded by HMPREF0010_03274.
- H2O + UTP => PPi + UMP in the cytosol_0. Nucleoside triphosphate pyrophosphorylase (utp) (EC 3.6.1.19, 3.6.1.8), encoded by HMPREF0010_01673.
- 2.045 ATP + 0.92 GTP + 0.686 CTP + 0.689 UTP => 1.25 ADP + 1.25 Phosphate + 3.091 PPi + RNA in the cytosol_0. RNA biosynthesis, no gene assigned.
- H2O + CTP => Phosphate + H+ + CDP in the cytosol_0. nucleoside-triphosphatase (CTP) (EC 3.6.1.15, 3.6.1.5), encoded by HMPREF0010_01718.
- ATP + CMP <=> ADP + CDP in the cytosol_0. ATP:CMP phosphotransferase (EC 2.7.4.14, 2.7.4.25), encoded by HMPREF0010_00787.
- H2O + CTP => PPi + CMP in the cytosol_0. Nucleoside triphosphate pyrophosphorylase (ctp) (EC 3.6.1.-, 3.6.1.65, 3.6.1.8), encoded by HMPREF0010_01673.
- CTP + PA <=> PPi + CDP-diacylglycerol in the cytosol_0. CTP:phosphatidate cytidyltransferase (EC 2.7.7.41), encoded by HMPREF0010_00350.
- ATP + L-Glutamine + H+ + tRNA(Gln) => PPi + AMP + Gln-tRNA(Gln) in the cytosol_0. Glutaminyl-tRNA synthetase (EC 6.1.1.18), encoded by HMPREF0010_00234.
- L-Histidine => NH3 + Urocanate in the cytosol_0. L-Histidine ammonia-lyase (EC 4.3.1.3), encoded by HMPREF0010_03432.
- 4-Imidazolone-5-propanoate <=> H2O + Urocanate in the cytosol_0. 4,5-Dihydro-4-oxo-5-imidazolepropanoate hydro-lyase (EC 4.2.1.49), encoded by HMPREF0010_03431.
- O2 + L-Aspartate => H2O2 + H+ + Iminoaspartate in the cytosol_0. L-aspartate oxidase (EC 1.4.3.16), encoded by HMPREF0010_02177.
- ATP + L-Aspartate + H+ <=> ADP + 4-Phospho-L-aspartate in the cytosol_0. ATP:L-aspartate 4-phosphotransferase (EC 2.7.2.4), encoded by HMPREF0010_03076.
- NADPH + 4-Phospho-L-aspartate => NADP + Phosphate + L-Aspartate4-semialdehyde in the cytosol_0. L-Aspartate-4-semialdehyde:NADP+ oxidoreductase (phosphorylating) (EC 1.2.1.11), encoded by HMPREF0010_01811.
- NADP + L-Homoserine <=> NADPH + H+ + L-Aspartate4-semialdehyde in the cytosol_0. L-Homoserine:NADP+ oxidoreductase (EC 1.1.1.3), encoded by HMPREF0010_01988 or HMPREF0010_00667.
- NAD + L-Homoserine <=> NADH + H+ + L-Aspartate4-semialdehyde in the cytosol_0. L-Homoserine:NAD+ oxidoreductase (EC 1.1.1.3), encoded by HMPREF0010_01988 or HMPREF0010_00667.
- L-Aspartate + H+ => CO2 + beta-Alanine in the cytosol_0. L-Aspartate 1-carboxy-lyase (EC 4.1.1.11, 4.1.1.15), encoded by HMPREF0010_01328.
- ATP + beta-Alanine + Pantoate => PPi + AMP + PAN in the cytosol_0. Pantoate beta alanine ligase AMP forming (EC 6.3.2.1), encoded by HMPREF0010_01668.
- ATP + PAN <=> ADP + 4-phosphopantothenate in the cytosol_0. ATP:pantothenate 4'-phosphotransferase (EC 2.7.1.33), encoded by HMPREF0010_01296.
- H+ + Prephenate => H2O + CO2 + Phenylpyruvate in the cytosol_0. Prephenate hydro-lyase (decarboxylating) (EC 4.2.1.51, 4.2.1.91), encoded by HMPREF0010_00054.
- O2 + Phenylpyruvate => CO2 + 2-Hydroxyphenylacetate in the cytosol_0. Phenylpyruvate:oxygen oxidoreductase (hydroxylating,decarboxylating) (EC 1.13.11.27), encoded by HMPREF0010_03419.
- NADP + Prephenate => NADPH + CO2 + p-hydroxyphenylpyruvate in the cytosol_0. Prephenate:NADP+ oxidoreductase(decarboxylating) (EC 1.3.1.13), encoded by HMPREF0010_00055.
- NAD + Prephenate => NADH + CO2 + p-hydroxyphenylpyruvate in the cytosol_0. Prephenate:NAD+ oxidoreductase(decarboxylating) (EC 1.3.1.12), encoded by HMPREF0010_00055.
- NAD + L-Malate => NADH + CO2 + Pyruvate in the cytosol_0. (S)-Malate:NADP+ oxidoreductase(oxaloacetate-decarboxylating) (EC 1.1.1.38, 1.1.1.39), encoded by HMPREF0010_03198.
- H2O + L-Asparagine => NH3 + L-Aspartate in the cytosol_0. L-asparaginase (EC 3.5.1.1, 3.5.1.38), encoded by HMPREF0010_01814 or HMPREF0010_00913.
- ADC => Pyruvate + H+ + ABEE in the cytosol_0. 4-amino-4-deoxychorismate pyruvate-lyase (EC 4.1.3.38), encoded by HMPREF0010_02173.
- NAD + 2,3-Dihydroxy-2,3-dihydrobenzoate <=> NADH + H+ + 2,3-Dihydroxybenzoate in the cytosol_0. 2,3-dihydro-2,3-dihydroxybenzoate dehydrogenase (EC 1.3.1.28), encoded by HMPREF0010_00620.
- ATP + H+ + 2,3-Dihydroxybenzoate => PPi + (2,3-Dihydroxybenzoyl)adenylate in the cytosol_0. 2,3-dihydroxybenzoate adenylate synthase (EC 2.7.7.58), encoded by HMPREF0010_02304.
- NH3 + Chorismate => H2O + Pyruvate + H+ + Anthranilate in the cytosol_0. Chorismate pyruvate-lyase (amino-accepting) (EC 4.1.3.27), encoded by HMPREF0010_02327 and HMPREF0010_01955.
- Chorismate => Pyruvate + 4-Hydroxybenzoate in the cytosol_0. chorismate pyruvate-lyase (4-hydroxybenzoate-forming) (EC 4.1.3.40), encoded by HMPREF0010_02331.
- Chorismate => Prephenate in the cytosol_0. Chorismate pyruvatemutase (EC 5.4.99.5), encoded by HMPREF0010_00256.
- L-Lactate + Menaquinone 8 => Pyruvate + Menaquinol 8 in the cytosol_0. L-Lactate dehydrogenase (menaquinone) (EC 1.1.2.3), encoded by HMPREF0010_03268.
- S-Dihydroorotate + Menaquinone 8 => Orotate + Menaquinol 8 in the cytosol_0. dihydroorotic acid (menaquinone-8) (EC 1.3.3.1), encoded by HMPREF0010_00075.
- NADPH + H+ + Menaquinone 8 => NADP + Menaquinol 8 in the cytosol_0. NADPH Quinone Reductase (Menaquinone-8) (EC 1.6.99.6), encoded by HMPREF0010_02560.
- Aminoethanol => NH3 + Acetaldehyde in the cytosol_0. Ethanolamine ammonia-lyase (EC 4.3.1.7), encoded by HMPREF0010_00236 or HMPREF0010_00237.
- NADPH + H+ + 4-methyl-3-oxo-hexanoyl-ACP <=> NADP + 4-methyl-3-hydroxy-hexanoyl-ACP in the cytosol_0. 4-methyl-3-oxo-hexanoyl-ACP:NADP+ oxidoreductase (EC 1.1.1.0), encoded by HMPREF0010_01489 or HMPREF0010_00472 or HMPREF0010_01320 or HMPREF0010_00288 or HMPREF0010_01502.
- 12 NADP + 6 Malonyl-acyl-carrierprotein- + 0.9 Acetyl-ACP => 12 NADPH + 6 CO2 + Myristoyl-ACP + 6 ACP in the cytosol_0. R171, no gene assigned.
- H+ + Myristoyl-ACP + Malonyl-acyl-carrierprotein- => CO2 + 3-oxohexadecanoyl-acp + ACP in the cytosol_0. Tetradecanoyl-[acyl-carrier protein]:malonyl-[acyl-carrier-protein] (EC 2.3.1.179, 2.3.1.180, 2.3.1.41), encoded by (HMPREF0010_03645 and Unknown71) or HMPREF0010_01357 or HMPREF0010_03253.
- NADP + R-3-hydroxypalmitoyl-acyl-carrierprotein- <=> NADPH + H+ + 3-oxohexadecanoyl-acp in the cytosol_0. (3R)-3-Hydroxypalmitoyl-[acyl-carrier-protein]:NADP+ oxidoreductase (EC 1.1.1.100, 2.3.1.85, 2.3.1.86), encoded by HMPREF0010_01489 or HMPREF0010_00472 or HMPREF0010_01320 or HMPREF0010_00288 or HMPREF0010_01502.
- NADPH + 2 H+ + Myristoyl-ACP + Malonyl-acyl-carrierprotein- => NADP + CO2 + R-3-hydroxypalmitoyl-acyl-carrierprotein- + ACP in the cytosol_0. 3-hydroxy-palmetoyl-ACPsynthesis, encoded by gapfill1.
- R-3-hydroxypalmitoyl-acyl-carrierprotein- => H2O + (2E)-Hexadecenoyl-[acp] in the cytosol_0. 3-hydroxyacyl-[acyl-carrier-protein] dehydratase (n-C16:0) (EC 2.3.1.85, 2.3.1.86, 4.2.1.61), encoded by HMPREF0010_00356.
- NADH + H+ + (2E)-Hexadecenoyl-[acp] => NAD + hexadecanoyl-acp in the cytosol_0. Hexadecanoyl-[acyl-carrier protein]:malonyl-CoA (EC 1.3.1.9, 2.3.1.86), encoded by HMPREF0010_01715.
- 0.5 O2 + Myristoyl-ACP <=> S-2-hydroxymyristoyl-[acyl-carrier protein] in the cytosol_0. Terminal alkane-1-monooxygenase(C14:0), encoded by HMPREF0010_00740.
- 16 NADP + 8 Malonyl-acyl-carrierprotein- + Acetyl-ACP => 16 NADPH + 8 CO2 + 8 ACP + Stearoyl-[acyl-carrier protein] in the cytosol_0. b-ketoacyl synthetase (C18:0), encoded by (HMPREF0010_00288 or HMPREF0010_00472 or HMPREF0010_00968 or HMPREF0010_01320) and HMPREF0010_01715 and HMPREF0010_01357 and HMPREF0010_03645 and HMPREF0010_00356.
- 15 NADPH + 8 Malonyl-acyl-carrierprotein- + Acetyl-ACP => 15 NADP + 8 CO2 + 8 ACP + Octadecenoyl-ACP in the cytosol_0. b-ketoacyl synthetase (C18:1), encoded by (HMPREF0010_00288 or HMPREF0010_00472 or HMPREF0010_00968 or HMPREF0010_01320) and HMPREF0010_01715 and HMPREF0010_01357 and HMPREF0010_03645 and HMPREF0010_00356.
- 13 NADPH + 7 Malonyl-acyl-carrierprotein- + Acetyl-ACP => 13 NADP + 7 CO2 + 7 ACP + Hexadecenoyl-ACP in the cytosol_0. b-ketoacyl synthetase (C16:1), encoded by (HMPREF0010_00288 or HMPREF0010_00472 or HMPREF0010_00968 or HMPREF0010_01320) and HMPREF0010_01715 and HMPREF0010_01357 and HMPREF0010_03645 and HMPREF0010_00356.
- NADPH + H+ + 5-methyl-3-oxo-hexanoyl-ACP <=> NADP + 5-methyl-3-hydroxy-hexanoyl-ACP in the cytosol_0. 5-methyl-3-oxo-hexanoyl-ACP:NADP+ oxidoreductase (EC 1.1.1.0), encoded by HMPREF0010_01489 or HMPREF0010_00472 or HMPREF0010_01320 or HMPREF0010_00288 or HMPREF0010_01502.
- NADPH + H+ + 3-Oxooctodecanoyl-ACP <=> NADP + 3-Hydroxyoctodecanoyl-ACP in the cytosol_0. 3-Hydroxyoctodecanoyl-ACP:NADP+ oxidoreductase (EC 1.1.1.0), encoded by HMPREF0010_01489 or HMPREF0010_00472 or HMPREF0010_01320 or HMPREF0010_00288 or HMPREF0010_01502.
- H+ + Hexanoyl-ACP + Malonyl-acyl-carrierprotein- => CO2 + 3-oxooctanoyl-acp + ACP in the cytosol_0. hexanoyl-[acyl-carrier protein]:malonyl-[acyl-carrier-protein] (EC 2.3.1.179, 2.3.1.180, 2.3.1.41), encoded by (HMPREF0010_03645 and Unknown21) or HMPREF0010_01357 or HMPREF0010_03253.
- NADP + (R)-3-Hydroxyoctanoyl-[acyl-carrier protein] <=> NADPH + H+ + 3-oxooctanoyl-acp in the cytosol_0. (3R)-3-Hydroxyoctanoyl-[acyl-carrier-protein]:NADP+ oxidoreductase (EC 1.1.1.100, 2.3.1.85, 2.3.1.86), encoded by HMPREF0010_01489 or HMPREF0010_00472 or HMPREF0010_01320 or HMPREF0010_00288 or HMPREF0010_01502.
- H+ + Malonyl-acyl-carrierprotein- + 9-methyl-decanoyl-ACP => CO2 + ACP + 11-methyl-3-oxo-dodecanoyl-ACP in the cytosol_0. 9-methyl-decanoyl-ACP:malonyl-[acyl-carrier-protein] C-acyltransferase (decarboxylating) (EC 2.3.1.0), encoded by HMPREF0010_03645 and Unknown22.
- NADPH + H+ + 11-methyl-3-oxo-dodecanoyl-ACP <=> NADP + 11-methyl-3-hydroxy-dodecanoyl-ACP in the cytosol_0. 11-methyl-3-oxo-dodecanoyl-ACP:NADP+ oxidoreductase (EC 1.1.1.0), encoded by HMPREF0010_01489 or HMPREF0010_00472 or HMPREF0010_01320 or HMPREF0010_00288 or HMPREF0010_01502.
- H+ + Malonyl-acyl-carrierprotein- + 4-methyl-hexanoyl-ACP => CO2 + ACP + 6-methyl-3-oxo-octanoyl-ACP in the cytosol_0. 4-methyl-hexanoyl-ACP:malonyl-[acyl-carrier-protein] C-acyltransferase (decarboxylating) (EC 2.3.1.0), encoded by HMPREF0010_03645 and Unknown23.
- NADPH + H+ + 6-methyl-3-oxo-octanoyl-ACP <=> NADP + 6-methyl-3-hydroxy-octanoyl-ACP in the cytosol_0. 6-methyl-3-oxo-octanoyl-ACP:NADP+ oxidoreductase (EC 1.1.1.0), encoded by HMPREF0010_01489 or HMPREF0010_00472 or HMPREF0010_01320 or HMPREF0010_00288 or HMPREF0010_01502.
- H+ + Malonyl-acyl-carrierprotein- + 6-methyl-octanoyl-ACP => CO2 + ACP + 8-methyl-3-oxo-decanoyl-ACP in the cytosol_0. 6-methyl-octanoyl-ACP:malonyl-[acyl-carrier-protein] C-acyltransferase (decarboxylating) (EC 2.3.1.0), encoded by HMPREF0010_03645 and Unknown26.
- NADPH + H+ + 8-methyl-3-oxo-decanoyl-ACP <=> NADP + 8-methyl-3-hydroxy-decanoyl-ACP in the cytosol_0. 8-methyl-3-oxo-decanoyl-ACP:NADP+ oxidoreductase (EC 1.1.1.0), encoded by HMPREF0010_01489 or HMPREF0010_00472 or HMPREF0010_01320 or HMPREF0010_00288 or HMPREF0010_01502.
- H+ + Malonyl-acyl-carrierprotein- + 6-methyl-heptanoyl-ACP => CO2 + ACP + 8-methyl-3-oxo-nonanoyl-ACP in the cytosol_0. 6-methyl-heptanoyl-ACP:malonyl-[acyl-carrier-protein] C-acyltransferase (decarboxylating) (EC 2.3.1.0), encoded by HMPREF0010_03645 and Unknown33.
- NADPH + H+ + 8-methyl-3-oxo-nonanoyl-ACP <=> NADP + 8-methyl-3-hydroxy-nonanoyl-ACP in the cytosol_0. 8-methyl-3-oxo-nonanoyl-ACP:NADP+ oxidoreductase (EC 1.1.1.0), encoded by HMPREF0010_01489 or HMPREF0010_00472 or HMPREF0010_01320 or HMPREF0010_00288 or HMPREF0010_01502.
- H+ + Malonyl-acyl-carrierprotein- + 8-methyl-nonanoyl-ACP => CO2 + ACP + 10-methyl-3-oxo-undecanoyl-ACP in the cytosol_0. 8-methyl-nonanoyl-ACP:malonyl-[acyl-carrier-protein] C-acyltransferase (decarboxylating) (EC 2.3.1.0), encoded by HMPREF0010_03645 and Unknown36.
- NADPH + H+ + 10-methyl-3-oxo-undecanoyl-ACP <=> NADP + 10-methyl-3-hydroxy-undecanoyl-ACP in the cytosol_0. 10-methyl-3-oxo-undecanoyl-ACP:NADP+ oxidoreductase (EC 1.1.1.0), encoded by HMPREF0010_01489 or HMPREF0010_00472 or HMPREF0010_01320 or HMPREF0010_00288 or HMPREF0010_01502.
- H+ + Malonyl-acyl-carrierprotein- + 7-methyl-octanoyl-ACP => CO2 + ACP + 9-methyl-3-oxo-decanoyl-ACP in the cytosol_0. 7-methyl-octanoyl-ACP:malonyl-[acyl-carrier-protein] C-acyltransferase (decarboxylating) (EC 2.3.1.0), encoded by HMPREF0010_03645 and Unknown45.
- NADPH + H+ + 9-methyl-3-oxo-decanoyl-ACP <=> NADP + 9-methyl-3-hydroxy-decanoyl-ACP in the cytosol_0. 9-methyl-3-oxo-decanoyl-ACP:NADP+ oxidoreductase (EC 1.1.1.0), encoded by HMPREF0010_01489 or HMPREF0010_00472 or HMPREF0010_01320 or HMPREF0010_00288 or HMPREF0010_01502.
- H+ + Dodecanoyl-ACP + Malonyl-acyl-carrierprotein- => CO2 + 3-oxotetradecanoyl-acp + ACP in the cytosol_0. dodecanoyl-[acyl-carrier-protein]:malonyl-[acyl-carrier-protein] (EC 2.3.1.179, 2.3.1.180, 2.3.1.41), encoded by (HMPREF0010_03645 and Unknown53) or HMPREF0010_01357 or HMPREF0010_03253.
- NADP + HMA <=> NADPH + H+ + 3-oxotetradecanoyl-acp in the cytosol_0. (3R)-3-Hydroxytetradecanoyl-[acyl-carrier-protein]:NADP+ (EC 1.1.1.100, 2.3.1.85, 2.3.1.86), encoded by HMPREF0010_01489 or HMPREF0010_00472 or HMPREF0010_01320 or HMPREF0010_00288 or HMPREF0010_01502.
- H+ + Malonyl-acyl-carrierprotein- + 4-methyl-pentanoyl-ACP => CO2 + ACP + 6-methyl-3-oxo-heptanoyl-ACP in the cytosol_0. 4-methyl-pentanoyl-ACP:malonyl-[acyl-carrier-protein] C-acyltransferase (decarboxylating) (EC 2.3.1.0), encoded by HMPREF0010_03645 and Unknown68.
- NADPH + H+ + 6-methyl-3-oxo-heptanoyl-ACP <=> NADP + 6-methyl-3-hydroxy-heptanoyl-ACP in the cytosol_0. 6-methyl-3-oxo-heptanoyl-ACP:NADP+ oxidoreductase (EC 1.1.1.0), encoded by HMPREF0010_01489 or HMPREF0010_00472 or HMPREF0010_01320 or HMPREF0010_00288 or HMPREF0010_01502.
- H+ + Malonyl-acyl-carrierprotein- + 5-methyl-hexanoyl-ACP => CO2 + ACP + 7-methyl-3-oxo-octanoyl-ACP in the cytosol_0. 5-methyl-hexanoyl-ACP:malonyl-[acyl-carrier-protein] C-acyltransferase (decarboxylating) (EC 2.3.1.0), encoded by HMPREF0010_03645 and Unknown73.
- NADPH + H+ + 7-methyl-3-oxo-octanoyl-ACP <=> NADP + 7-methyl-3-hydroxy-octanoyl-ACP in the cytosol_0. 7-methyl-3-oxo-octanoyl-ACP:NADP+ oxidoreductase (EC 1.1.1.0), encoded by HMPREF0010_01489 or HMPREF0010_00472 or HMPREF0010_01320 or HMPREF0010_00288 or HMPREF0010_01502.
- H+ + Malonyl-acyl-carrierprotein- + 12-methyl-tridecanoyl-ACP => CO2 + ACP + 14-methyl-3-oxo-pentadecanoyl-ACP in the cytosol_0. 12-methyl-tridecanoyl-ACP:malonyl-[acyl-carrier-protein] C-acyltransferase (decarboxylating) (EC 2.3.1.0), encoded by HMPREF0010_03645 and Unknown74.
- NADPH + H+ + 14-methyl-3-oxo-pentadecanoyl-ACP <=> NADP + 14-methyl-3-hydroxy-pentadecanoyl-ACP in the cytosol_0. 14-methyl-3-oxo-pentadecanoyl-ACP:NADP+ oxidoreductase (EC 1.1.1.0), encoded by HMPREF0010_01489 or HMPREF0010_00472 or HMPREF0010_01320 or HMPREF0010_00288 or HMPREF0010_01502.
- H+ + Malonyl-acyl-carrierprotein- + 8-methyl-decanoyl-ACP => CO2 + ACP + 10-methyl-3-oxo-dodecanoyl-ACP in the cytosol_0. 8-methyl-decanoyl-ACP:malonyl-[acyl-carrier-protein] C-acyltransferase (decarboxylating) (EC 2.3.1.0), encoded by HMPREF0010_03645 and Unknown76.
- NADPH + H+ + 10-methyl-3-oxo-dodecanoyl-ACP <=> NADP + 10-methyl-3-hydroxy-dodecanoyl-ACP in the cytosol_0. 10-methyl-3-oxo-dodecanoyl-ACP:NADP+ oxidoreductase (EC 1.1.1.0), encoded by HMPREF0010_01489 or HMPREF0010_00472 or HMPREF0010_01320 or HMPREF0010_00288 or HMPREF0010_01502.
- H+ + Malonyl-acyl-carrierprotein- + 11-methyl-dodecanoyl-ACP => CO2 + ACP + 13-methyl-3-oxo-tetra-decanoyl-ACP in the cytosol_0. 11-methyl-dodecanoyl-ACP:malonyl-[acyl-carrier-protein] C-acyltransferase (decarboxylating) (EC 2.3.1.0), encoded by HMPREF0010_03645 and Unknown78.
- NADPH + H+ + 13-methyl-3-oxo-tetra-decanoyl-ACP <=> NADP + 13-methyl-3-hydroxy-tetra-decanoyl-ACP in the cytosol_0. 13-methyl-3-oxo-tetra-decanoyl-ACP:NADP+ oxidoreductase (EC 1.1.1.0), encoded by HMPREF0010_01489 or HMPREF0010_00472 or HMPREF0010_01320 or HMPREF0010_00288 or HMPREF0010_01502.
- H+ + Malonyl-acyl-carrierprotein- + 10-methyl-undecanoyl-ACP => CO2 + ACP + 12-methyl-3-oxo-tridecanoyl-ACP in the cytosol_0. 10-methyl-undecanoyl-ACP:malonyl-[acyl-carrier-protein] C-acyltransferase (decarboxylating) (EC 2.3.1.0), encoded by HMPREF0010_03645 and Unknown80.
- NADPH + H+ + 12-methyl-3-oxo-tridecanoyl-ACP <=> NADP + 12-methyl-3-hydroxy-tridecanoyl-ACP in the cytosol_0. 12-methyl-3-oxo-tridecanoyl-ACP:NADP+ oxidoreductase (EC 1.1.1.0), encoded by HMPREF0010_01489 or HMPREF0010_00472 or HMPREF0010_01320 or HMPREF0010_00288 or HMPREF0010_01502.